MNXR114078: all-trans-pentaprenyl-diphosphate diphosphate-lyase (cyclizing, ophiobolin-F-forming)

Reaction: diphosphate + ophiobolin F = (2E,6E,10E,14E)-geranylfarnesyl diphosphate + H2O
Mass and charge balanced.
Compounds:
- diphosphate (MNXM11; chebi:33019), HO7P2, charge -3, SMILES [H]OP(=O)([O-])OP(=O)([O-])[O-]
- ophiobolin F (MNXM65588; chebi:78293), C25H42O, charge 0, SMILES CC(C)=CCC[C@H](C)[C@H]1CC[C@]2(C)C[C@H]3[C@H](CC[C@@]3(C)O)/C(C)=C\C[C@@H]12
- (2E,6E,10E,14E)-geranylfarnesyl diphosphate (MNXM732668; chebi:57907), C25H41O7P2, charge -3, SMILES CC(C)=CCC/C(C)=C/CC/C(C)=C/CC/C(C)=C/CC/C(C)=C/COP(=O)([O-])OP(=O)([O-])[O-]
- H2O (WATER; mnx:WATER), H2O, charge 0, SMILES [H]O[H]
EC numbers: 4.2.3.145 (ophiobolin F synthase)

The same reaction in each source database:
- KEGG R10762 (all-trans-pentaprenyl-diphosphate diphosphate-lyase (cyclizing, ophiobolin-F-forming)): all-trans-Pentaprenyl diphosphate + H2O <=> Ophiobolin F + Diphosphate
- MetaCyc RXN-15427: all-trans-pentaprenyl diphosphate + H2O => ophiobolin F + diphosphate
- Rhea 41552: (2E,6E,10E,14E)-geranylfarnesyl diphosphate + H2O = ophiobolin F + diphosphate
- ModelSEED rxn41162: H2O + pendp = PPi + H+ + Ophiobolene
